Immunoglobulin superfamily member 2 (gene CD101, UniProt Q93033, HMDBP07739, locus 1p13); also called CD101 antigen, Cell surface glycoprotein V7, EWI-101, Glu-Trp-Ile EWI motif-containing protein 101, IgSF2

Organism: Homo sapiens
Location: Membrane; Single-pass type I membrane protein (Potential)
General function: Involved in hydrolase activity, acting on carbon-nitrogen (but not peptide) bonds, in cyclic amides
Specific function: Plays a role as inhibitor of T-cells proliferation induced by CD3. Inhibits expression of IL2RA on activated T-cells and secretion of IL2. Inhibits tyrosine kinases that are required for IL2 production and cellular proliferation. Inhibits phospholipase C-gamma-1/PLCG1 phosphorylation and subsequent CD3- induced changes in intracellular free calcium. Prevents nuclear translocation of nuclear factor of activated T-cell to the nucleus. Plays a role in the inhibition of T-cell proliferation via IL10 secretion by cutaneous dendritic cells. May be a marker of CD4(+) CD56(+) leukemic tumor cells
Domains: I-set (PF07679), V-set (PF07686)

Associated metabolites:
Calcium

Gene Ontology:
Function: catalytic activity; hydrolase activity; hydrolase activity, acting on carbon-nitrogen (but not peptide) bonds; hydrolase activity, acting on carbon-nitrogen (but not peptide) bonds, in cyclic amides

References:
PMID 16710414, PMID 11504738, PMID 7722300, PMID 7722299, PMID 9233604, PMID 9389317, PMID 9647226, PMID 11093127, PMID 10692025, PMID 15737213